Organism: Helicobacter pylori (strain ATCC 700392 / 26695) (Campylobacter pylori)

Sub-pathway: 5-aminolevulinate from L-glutamyl-tRNA(Glu)
Step 1 of 2: Glutamyl-tRNA reductase, gene hemA (HP_0239), UniProt P56125, EC 1.2.1.70
  (S)-4-amino-5-oxopentanoate + tRNA(Glu) + NADP(+) = L-glutamyl-tRNA(Glu) + NADPH + H(+) [RHEA:12344]
  Evidence for the pathway: by sequence model
Step 2 of 2: Glutamate-1-semialdehyde 2,1-aminomutase, gene hemL (HP_0306), UniProt P56115, EC 5.4.3.8
  (S)-4-amino-5-oxopentanoate = 5-aminolevulinate [RHEA:14265]
  Cofactors: pyridoxal 5'-phosphate
  Location: Cytoplasm

Sub-pathway: coproporphyrinogen-III from 5-aminolevulinate
Step 1 of 4: Delta-aminolevulinic acid dehydratase, gene hemB (HP_0163), UniProt P56074, EC 4.2.1.24
  2 5-aminolevulinate = porphobilinogen + 2 H2O + H(+) [RHEA:24064]
  Cofactors: Zn(2+)
Step 2 of 4: Porphobilinogen deaminase, gene hemC (HP_0237), UniProt P56140, EC 2.5.1.61
  4 porphobilinogen + H2O = hydroxymethylbilane + 4 NH4(+) [RHEA:13185]
  Cofactors: dipyrromethane
Step 4 of 4: Uroporphyrinogen decarboxylase, gene hemE (HP_0604), UniProt O25325, EC 4.1.1.37
  uroporphyrinogen III + 4 H(+) = coproporphyrinogen III + 4 CO2 [RHEA:19865]
  Location: Cytoplasm
  Function: Catalyzes the decarboxylation of four acetate groups of uroporphyrinogen-III to yield coproporphyrinogen-III.
  Evidence for the pathway: by sequence model

Sub-pathway: protoporphyrinogen-IX from coproporphyrinogen-III (AdoMet route)
Step 1 of 1: Oxygen-independent coproporphyrinogen III oxidase, gene hemN (HP_0665), UniProt O25376, EC 1.3.98.3
  coproporphyrinogen III + 2 S-adenosyl-L-methionine = protoporphyrinogen IX + 2 5'-deoxyadenosine + 2 L-methionine + 2 CO2 [RHEA:15425]
  Cofactors: [4Fe-4S] cluster
  Location: Cytoplasm
  Function: Involved in the heme biosynthesis. Catalyzes the anaerobic oxidative decarboxylation of propionate groups of rings A and B of coproporphyrinogen III to yield the vinyl groups in protoporphyrinogen IX.

Sub-pathway: protoporphyrin-IX from protoporphyrinogen-IX
Step 1 of 1: Protoporphyrinogen IX oxidase, gene HP_1484, UniProt O26018, EC 1.3.99.-
  protoporphyrinogen IX + 3 A = protoporphyrin IX + 3 AH2 [RHEA:62000]
  Cofactors: heme b
  Location: Cell membrane; Multi-pass membrane protein
  Evidence for the pathway: by similarity

Pathway: protoporphyrin-IX biosynthesis (porphyrin-containing compound metabolism) in Helicobacter pylori (strain ATCC 700392 / 26695) (Campylobacter pylori).
